Heat shock proteins 27, 40, and 70 as combinational and dual therapeutic cancer targets
Heat shock proteins 27, 40, and 70 as combinational and dual therapeutic cancer targets. Jeanette R. McConnell, et al. Bioorg Med Chem Lett. ;23(7):1923-1928. PMC3602338, F1

A) Hsp27 binds to the unfolded proteins that gather in the cytosol during stress. The unfolded proteins are then transferred down the protein-folding pathway, eventually reaching hsp90. The unfolded proteins are then folded by Hsp90 with the assistance of many co-chaperones, including Aha1, CDC37, and p23.B) Unfolded proteins accumulate during stress and require excess amounts of the hsps to maintain cellular integrity. HSF1 triggers the heat shock response, which is responsible for the up-regulation of the hsps and the rescue of cells otherwise sentenced to death. The inhibition of hsp27, 40, or 70 would cause a major disruption in the rescue pathway by preventing proper protein folding. Improper folding and protein aggregation induces cell death.

Candidate Homo sapiens genes, from OCR of the figure and alias matching: HSPB1, DNAJB1, HSF1
